rab33a (ZFIN:ZDB-GENE-060825-283)
Organism: Danio rerio
Type: Gene Ontology causal activity model

Annotated activities:
- rab33a acts causally upstream of or within commissural neuron axon guidance [genetic interaction: PMID 30755680]
- rab33a acts causally upstream of or within central nervous system projection neuron axonogenesis [genetic interaction: PMID 30755680]